MNXR101124: LPASE 18 0

Reaction: sn-glycerol 3-phosphocholine + octadecanoate = Lysophosphatidylcholine (homo sapiens, C18:0) cytosol + H2O
Not balanced or not checked.
Compounds:
- sn-glycerol 3-phosphocholine (MNXM1369256; chebi:16870), C8H20NO6P, charge 0, SMILES C[N+](C)(C)CCOP(=O)([O-])OC[C@H](O)CO
- octadecanoate (MNXM236; chebi:25629), C18H35O2, charge -1, SMILES CCCCCCCCCCCCCCCCCC(=O)[O-]
- Lysophosphatidylcholine (homo sapiens, C18:0) cytosol (MNXM146585; biggM:lpchol_hs_18_0)
- H2O (WATER; mnx:WATER), H2O, charge 0, SMILES [H]O[H]

The same reaction in each source database:
- BiGG LPASE_18_0 (LPASE 18 0): Sn-Glycero-3-phosphocholine + H+ + Octadecanoate (n-C18:0) = H2O H2O + Lysophosphatidylcholine (homo sapiens, C18:0) cytosol
